Left side:
- N(alpha)-formyl-L-methionyl-L-phenylalanine [N-formyl-L-methionyl-L-phenylalaninate]: CHEBI:233099; formula C15H19N2O4S, charge -1; SMILES CSCC[C@H](NC=O)C(=O)N[C@@H](Cc1ccccc1)C(=O)[O-]
- H2O [water]: CHEBI:15377; formula H2O, charge 0; SMILES O
Right side:
- N(alpha)-formyl-L-methionine [N-formyl-L-methioninate]: CHEBI:57809; formula C6H10NO3S, charge -1; SMILES CSCC[C@H](NC=O)C(=O)[O-]
- L-phenylalanine [L-phenylalanine zwitterion]: CHEBI:58095; formula C9H11NO2, charge 0; SMILES [NH3+][C@@H](Cc1ccccc1)C(=O)[O-]
Reaction SMILES (left to right): [H]C(=O)N[C@@H](CCSC)C(=O)N[C@@H](CC1=CC=CC=C1)C(=O)[O-].[H]O[H]>>[H]C(=O)N[C@@H](CCSC)C(=O)[O-].[NH3+][C@@H](CC1=CC=CC=C1)C(=O)[O-]
Status: approved, chemically balanced.

Enzymes curated in Swiss-Prot (6 proteins, 6 organisms):
- Rattus norvegicus (Rat): Apeh, Acylamino-acid-releasing enzyme (P13676; physiological direction left-to-right; experimental; PMID:15938642)
- Bos taurus (Bovine): APEH, Acylamino-acid-releasing enzyme (P80227; physiological direction left-to-right; by similarity)
- Homo sapiens (Human): APEH, Acylamino-acid-releasing enzyme (P13798; physiological direction left-to-right; by similarity)
- Mus musculus (Mouse): Apeh, Acylamino-acid-releasing enzyme (Q8R146; physiological direction left-to-right; by similarity)
- Oryctolagus cuniculus (Rabbit): APEH, Acylamino-acid-releasing enzyme (P25154; physiological direction left-to-right; by similarity)
- Sus scrofa (Pig): APEH, Acylamino-acid-releasing enzyme (P19205; physiological direction left-to-right; by similarity)

Literature: PMID:15938642

These participants make up RHEA:83487: N(alpha)-formyl-L-methionyl-L-phenylalanine + H2O = N(alpha)-formyl-L-methionine + L-phenylalanine
